unm_tv201 (ZFIN:ZDB-GENE-070117-589)
GO-CAM causal activity model. Organism: Danio rerio.

Annotated activities:
- ZDB-GENE-070117-589 acts causally upstream of or within developmental pigmentation [mutant phenotype: PMID 9007256]